miR-100 maintains phenotype of tumor-associated macrophages by targeting mTOR to promote tumor metastasis via Stat5a/IL-1ra pathway in mouse breast cancer
miR-100 maintains phenotype of tumor-associated macrophages by targeting mTOR to promote tumor metastasis via Stat5a/IL-1ra pathway in mouse breast cancer. Wei Wang, et al. Oncogenesis. 2018 Dec;7(12):97. PMC6299090, F7

MiR-100 is highly -expressed in TAMs and overexpression of miR-100 can promote TAMs phenotype by regulating mTOR signaling pathway and upregulate IL-1ra secretion via Stat5a transcriptional regulation, which could enhance the stemness and migration property of 4T1 tumor cells through activating Hedgehog signaling pathway. Inhibition of miR-100 could significantly decrease lung metastasis in mouse breast cancer

Possible Homo sapiens genes, matched automatically to the figure's text: MTOR, GLI2, GLI3, STAT5A
